Organism: Amoebophilus asiaticus (strain 5a2)

Member: Lipoprotein signal peptidase, gene lspA (Aasi_0018), UniProt B3EU56, EC 3.4.23.36
  Release of signal peptides from bacterial membrane prolipoproteins. Hydrolyzes -Xaa-Yaa-Zaa-|-(S,diacylglyceryl)Cys-, in which Xaa is hydrophobic (preferably Leu), and Yaa (Ala or Ser) and Zaa (Gly or Ala) have small, neutral side chains.
  Location: Cell inner membrane; Multi-pass membrane protein
  Function: This protein specifically catalyzes the removal of signal peptides from prolipoproteins.
  Evidence for the pathway: by sequence model

Pathway: lipoprotein biosynthesis (signal peptide cleavage) (protein modification) in Amoebophilus asiaticus (strain 5a2).
